Ku 0063794
organism not stated, Comparative Toxicogenomics Database, MeSH C541932

Ku 0063794 results in decreased activity of protein:
- MTOR (PMID 21322566)
